Pathway: tetrahydrofolate interconversion
Organism: Thermomicrobium roseum (strain ATCC 27502 / DSM 5159 / P-2)

Class: One-carbon metabolism

Member: Bifunctional protein FolD, gene folD (trd_0733), UniProt B9KZ23, EC 1.5.1.5, 3.5.4.9
  (6R)-5,10-methylene-5,6,7,8-tetrahydrofolate + NADP(+) = (6R)-5,10-methenyltetrahydrofolate + NADPH [RHEA:22812]
  (6R)-5,10-methenyltetrahydrofolate + H2O = (6R)-10-formyltetrahydrofolate + H(+) [RHEA:23700]
  Evidence for the pathway: by sequence model
Member: Serine hydroxymethyltransferase, gene glyA (trd_0755), UniProt B9KZ44, EC 2.1.2.1
  (6R)-5,10-methylene-5,6,7,8-tetrahydrofolate + glycine + H2O = (6S)-5,6,7,8-tetrahydrofolate + L-serine [RHEA:15481]
  Cofactors: pyridoxal 5'-phosphate
  Location: Cytoplasm
  Function: Catalyzes the reversible interconversion of serine and glycine with tetrahydrofolate (THF) serving as the one-carbon carrier. This reaction serves as the major source of one-carbon groups required for the biosynthesis of purines, thymidylate, methionine, and other important biomolecules. Also exhibits THF-independent aldolase activity toward beta-hydroxyamino acids, producing glycine and aldehydes, via a retro-aldol mechanism.
  Evidence for the pathway: by sequence model
